Text mining of the figure suggests these Homo sapiens genes: BCL2, BAX, BID, FIG4

Caption: Pathways of apoptosis. In the intrinsic apoptotic pathway, cellular stress leads to the oligomerization of Bax and Bak, an event that permeabilizes the mitochondrial outer membrane, resulting in the release of apoptogenic factors, including cytochrome c (Cyt.c). In the cytosol, Cyt.c binds Apaf-1 to recruit and activate caspase 9, which further cleaves and activates executioner caspases, such as caspase 3. In the extrinsic apoptotic pathway, ligation of death receptors leads to the recruitment of adapter proteins and subsequent activation of caspase 8, which further activate executioner caspases and prevent necroptosis (). Active caspase 8 also cleaves Bid to its truncated form tBid, which translocates to mitochondria to activate the intrinsic pathway to amplify the apoptotic cascade. In the ER stress pathway, caspase 12 mediates the activation of executioner caspases. ER stress may activate the intrinsic apoptotic pathway through Ca2+signaling and the induction of proapoptotic Bcl-2 family proteins, such as PUMA. IP3R, inositol trisphosphate receptor.
Paper: Regulated Cell Death in AKI. Andreas Linkermann, et al. J Am Soc Nephrol. 2014 Dec;25(12):2689-2701. PMC4243360, F1
Pathway figure: Pathways of apoptosis
